ModelSEED biochemistry: compounds

an amino acid derivative (cpd44276): MetaCyc Amino-Acid-Derivatives
a phosphorylated amino acid (cpd44277): MetaCyc Phosphorylated-Amino-Acids
a hydroxylated amino acid (cpd44278): synonyms a hydroxy amino acid; MetaCyc Hydroxy-Amino-Acids
an adenylated amino acid (cpd44279): formula C12H16N6O8PR, charge 0; SMILES *C([NH3+])C(=O)OP(=O)([O-])OC[C@H]1O[C@@H](n2cnc3c(N)ncnc32)[C@H](O)[C@@H]1O; synonyms an amino acid adenylate; MetaCyc Amino-acid-adenylates
zymosan (cpd44280): formula C18H30O16R2, charge 0; SMILES *O[C@@H]1O[C@H](CO)[C@@H](O)[C@H](O[C@@H]2O[C@H](CO)[C@@H](O)[C@H](O[C@@H]3O[C@H](CO)[C@@H](O)[C@H](O*)[C@H]3O)[C@H]2O)[C@H]1O; MetaCyc Zymosan
a methylated amino acid (cpd44281): synonyms a methyl amino acid; MetaCyc Methylated-Amino-Acids
curdlan (cpd44282): formula C18H30O16R2, charge 0; SMILES *O[C@@H]1O[C@H](CO)[C@@H](O)[C@H](O[C@@H]2O[C@H](CO)[C@@H](O)[C@H](O[C@@H]3O[C@H](CO)[C@@H](O)[C@H](O*)[C@H]3O)[C@H]2O)[C@H]1O; MetaCyc Curdlan
cyclic purine dinucleotide (cpd44283): MetaCyc Cyclic-Purine-Dinucleotides
a glyceollin (cpd44284): MetaCyc Glyceollins
a non-alpha amino acid (cpd44285): MetaCyc Non-alpha-amino-acids
maackiain (cpd44286): formula C16H12O5, charge 0, mass 284.268; SMILES Oc1ccc2c(c1)OCC1c3cc4c(cc3OC21)OCO4; InChIKey HUKSJTUUSUGIDC-UHFFFAOYSA-N; synonyms 3-hydroxy-8,9-methylenedioxypterocarpane; 6a,12a-dihydro-6H-[1,3]dioxolo[5,6][1]benzofuro[3,2-c]chromen-3-ol; MetaCyc Maackiain
a lanthionine isomer (cpd44287): MetaCyc Lanthionine-Isomers
DL-ethionine (cpd44288): formula C6H13NO2S, charge 0, mass 163.234; SMILES CCSCCC([NH3+])C(=O)[O-]; InChIKey GGLZPLKKBSSKCX-UHFFFAOYSA-N; synonyms S-ethyl-rac-homocysteine; DL-2-amino-4-(ethylthio)butanoate; DL-2-amino-4-(ethylthio)butyric acid; MetaCyc DL-ethionine
2,6-diaminopimelate (cpd44289): formula C7H14N2O4, charge 0, mass 190.199; SMILES [NH3+]C(CCCC([NH3+])C(=O)[O-])C(=O)[O-]; InChIKey GMKMEZVLHJARHF-UHFFFAOYSA-N; synonyms diaminopimelate; MetaCyc CPD-20332
a modified amino acid (cpd44290): MetaCyc Modified-Amino-Acids
a neutral amino acid (cpd44291): MetaCyc Neutral-Amino-Acids
3-phenylserine (cpd44292): MetaCyc CPD-12742
a methyl beta-cyclodextrin (cpd44294): MetaCyc a-methyl-beta-cyclodextrin
a carbohydrate acid (cpd44295): MetaCyc Carbohydrate-acids
a tricarboxylate (cpd44296): synonyms a tripartite tricarboxylate; MetaCyc Tricarboxylates
an ureidocarboxylate (cpd44297): synonyms a (carbamoylamino)carboxylate; MetaCyc Ureidocarboxylates
Fe(III) oxide-hydroxide (cpd44299): formula H12Fe8O22, charge 24, mass 814.889; SMILES [OH][Fe+3]([OH])([OH])[O][Fe+3]12[O][Fe+3]([OH])([OH])[O][Fe+3]3([O][Fe+3]([OH])([OH])[OH])[O][Fe+3]([OH])([O][Fe+3]([OH])([OH])[O][Fe+3]([OH])([O]1)[O]2)[O]3; InChIKey KABXWKIASFAGRA-UHFFFAOYSA-B; synonyms [FeO(OH)]; MetaCyc CPD-16499
all carboxy acids (cpd44300): MetaCyc All-Carboxy-Acids
a glycerate derivative (cpd44301): formula C3H3O4R2, charge -1; SMILES *OCC(O*)C(=O)[O-]; MetaCyc Glycerate-Derivatives
a steroid acid (cpd44302): MetaCyc Steroid-Acids
an organic acid (cpd44303): MetaCyc Organic-Acids
a pyrrolidinecarboxamide (cpd44304): MetaCyc Pyrrolidinecarboxamides
an O-acyl-carnitine (cpd44305): formula C8H14NO4R, charge 0; SMILES *C(=O)OC(CC(=O)[O-])C[N+](C)(C)C; synonyms an O-acyl-DL-carnitine; MetaCyc O-acylcarnitines
a glycosyl ester (cpd44306): MetaCyc Glycosyl-Esters
a carbamate ester (cpd44307): formula CNO2R3, charge 0; SMILES *OC(=O)N(*)*; MetaCyc Carbamates
a phthalate ester (cpd44308): MetaCyc Phthalate-Esters
a hexahydroxyflavone (cpd44309): MetaCyc Hexahydroxyflavones
a trihydroxyflavone (cpd44310): MetaCyc Trihydroxyflavones
a formate ester (cpd44311): MetaCyc Formate-Esters
a monohydroxyflavone (cpd44312): MetaCyc Monohydroxyflavones
a fucan with alpha-(1->4) bonds (cpd44313): formula C24H32O17R10, charge 0; SMILES *O[C@@H]1O[C@@H](C)[C@@H](O[C@@H]2O[C@@H](C)[C@@H](O[C@@H]3O[C@@H](C)[C@@H](O[C@@H]4O[C@@H](C)[C@@H](O*)[C@@H](O*)[C@@H]4O*)[C@@H](O*)[C@@H]3O*)[C@@H](O*)[C@@H]2O*)[C@@H](O*)[C@@H]1O*; synonyms [(1->4)-alpha-L-fucosyl]n; an alpha-(1->4)-fucoidan; poly[(1->4)-alpha-L-fucoside; MetaCyc 1-4-Fucan; reaction: H2O <=> a fucan with alpha-(1->4) bonds (rxn60502)
a dihydroxyflavone (cpd44314): MetaCyc Dihydroxyflavones
a pentahydroxyflavone (cpd44315): MetaCyc Pentahydroxyflavones
a fucan with alpha-(1->3) bonds (cpd44316): formula C24H32O17R10, charge 0; SMILES *O[C@@H]1O[C@@H](C)[C@@H](O*)[C@@H](O[C@@H]2O[C@@H](C)[C@@H](O*)[C@@H](O[C@@H]3O[C@@H](C)[C@@H](O*)[C@@H](O[C@@H]4O[C@@H](C)[C@@H](O*)[C@@H](O*)[C@@H]4O*)[C@@H]3O*)[C@@H]2O*)[C@@H]1O*; synonyms [(1->3)-alpha-L-fucosyl]n; an alpha-(1->3)-fucoidan; poly[(1->3)-alpha-L-fucoside; MetaCyc 1-3-Fucan; reaction: H2O <=> a fucan with alpha-(1->3) bonds (rxn59736)
a tetrahydroxyflavone (cpd44317): MetaCyc Tetrahydroxyflavones
a fucan with alternating alpha-(1->3) and alpha-(1->4) bonds (cpd44318): formula C30H40O21R12, charge 0; SMILES *O[C@@H]1O[C@@H](C)[C@@H](O*)[C@@H](O[C@@H]2O[C@@H](C)[C@@H](O[C@@H]3O[C@@H](C)[C@@H](O*)[C@@H](O[C@@H]4O[C@@H](C)[C@@H](O[C@@H]5O[C@@H](C)[C@@H](O*)[C@@H](O*)[C@@H]5O*)[C@@H](O*)[C@@H]4O*)[C@@H]3O*)[C@@H](O*)[C@@H]2O*)[C@@H]1O*; synonyms [(1->4)-alpha-L-fucosyl-(1->3)-alpha-L-fucosyl]n; MetaCyc 1-3-or-4-Fucan
a thioester (cpd44319): MetaCyc Thioesters
a retinyl ester (cpd44321): formula C23H35O2R, charge 0; SMILES *CCC(=O)OC/C=C(C)/C=C/C=C(C)/C=C/C1C(C)CCCC1(C)C; MetaCyc Retinyl-Esters
a diester (cpd44324): MetaCyc Diesters
a 2-demethyl-7-methylmenaquinone (cpd44325): formula C16H15O2R, charge 0; SMILES *C/C(C)=C/C=c1/cc(O)c2cc(=C)ccc2c1O; MetaCyc 7-Methyldemethylmenaquinones
L-gulofuranose (cpd44326): formula C6H12O6, charge 0, mass 180.157; SMILES OC[C@H](O)[C@H]1OC(O)[C@@H](O)[C@H]1O; InChIKey AVVWPBAENSWJCB-ZNVMLXAYSA-N; MetaCyc L-gulofuranose
a dihydromenaquinone (cpd44327): MetaCyc Dihydromenaquinones
a long-chain 3-hydroxysterol ester (cpd44328): formula C32H54O2R2, charge 0; SMILES *CCCCCCCCCCCCC(=O)OC1CCC2(C)C(CCC3C4CCC(*)C4(C)CCC32)C1; MetaCyc Long-Chain-Steryl-Esters; reaction: Sterols + Long-Chain-Acyl-CoAs <=> CoA + a long-chain 3-hydroxysterol ester (rxn59027)
a glyceride (cpd44329): MetaCyc Glycerides
a poly[(R)-3-hydroxyalkanoate] (cpd44330): formula C9H9O7R4, charge -1; SMILES *O[C@H](*)CC(=O)O[C@H](*)CC(=O)O[C@H](*)CC(=O)[O-]; synonyms PHA; a polyhydroxyalkanoate; a polyhydroxyalkanoic acid; MetaCyc Polyhydroxyalkanoates
a depside (cpd44331): MetaCyc Depsides
a penam (cpd44332): MetaCyc Penams
a cephem (cpd44333): MetaCyc Cephems
a clavam (cpd44334): MetaCyc Clavams
a monolactam (cpd44335): MetaCyc Monolactams
a carbapenem (cpd44336): formula C7H3NO3R3, charge -1; SMILES *C1=C(C(=O)[O-])N2C(=O)C(*)[C@H]2C1*; MetaCyc Carbapenems
an unknown quinol (cpd44337): synonyms UQH2 or MQH2; MetaCyc Unknown-Quinols
D-arabinose 5-phosphate (cpd44338): MetaCyc Arabinose-5P
a galactosyl acceptor (cpd44341): MetaCyc Galactosyl-Acceptors
a rhamnosyl acceptors (cpd44342): MetaCyc Rhamonsyl-Acceptors
a glucosyl acceptor (cpd44343): synonyms a glucosyl donor; MetaCyc Glucosyl-Acceptors
a glycosylated sugar acceptor (cpd44344): MetaCyc Glycosylated-Sugar-Acceptors
a fucosyl acceptor (cpd44345): MetaCyc FUCOSYL-ACCEPTORS
D-sorbose 1-phosphate (cpd44346): MetaCyc D-sorbose-1-phosphate
SHGLI (cpd44347): synonyms a soluble heteroglycan LI; a soluble heteroglycan fraction LI (plants); MetaCyc Soluble-Heteroglycans-LI
a leucoanthocyanidin (cpd44348): formula C15H5O3R9, charge 0; SMILES *c1c(*)c(*)c(C2Oc3c(*)c(*)c(*)c(*)c3C(O)C2O)c(*)c1*; MetaCyc CPD-19093
an anthocyanidin-3-O-beta-D-galactoside (cpd44349): formula C21H12O7R9, charge 1; SMILES *c1c(*)c(*)c(-c2[o+]c3c(*)c(*)c(*)c(*)c3cc2O[C@@H]2O[C@H](CO)[C@H](O)[C@H](O)[C@H]2O)c(*)c1*; synonyms an anthocyanidin-3-O-D-galactoside; an anthocyanin 3'-O-beta-D galactoside; MetaCyc Anthocyanidin-3-O-beta-D-galactosides
capsular polysaccharide (Bacillus cereus 14579) (cpd44350): formula C27H42N3O18R2, charge -1; SMILES *OC[C@H]1O[C@H](O[C@H](CCC(=O)N[C@@H]2[C@H](O)[C@@H](NC(C)=O)[C@@H](OC[C@H]3O[C@@H](O*)[C@H](NC(C)=O)[C@@H](O)[C@@H]3O)O[C@@H]2C)C(=O)[O-])[C@H](O)[C@@H](O)[C@H]1O; synonyms ->6)Gal(alpha1->2)(2-R-hydroxyglutar-5-ylamido)Fuc2NAc4N-; Ch HF-PS; MetaCyc Bacillus-Cereus-HF-PS-Polysaccharide
an isoflavanol (cpd44351): MetaCyc Isoflavanols
an isoflavan (cpd44352): formula C15H2OR12, charge 0; SMILES *c1c(*)c(*)c(C2(*)C(*)Oc3c(*)c(*)c(*)c(*)c3C2*)c(*)c1*; MetaCyc Isoflavans
a tRNA queuine (cpd44353): MetaCyc tRNA-Queuines
a hydroxyflavone (cpd44354): MetaCyc Hydroxyflavones
an L-arabinoside (cpd44355): MetaCyc L-Arabinosides
a thiomarinol (cpd44356): MetaCyc CPD-18980
a holothin (cpd44357): formula C5H3N2ORS2, charge 0; SMILES *Nc1c2sscc-2[nH]c1=O; MetaCyc Holothins
a pyrrothine (cpd44358): formula C7H5N2O2RS2, charge 0; SMILES *C(=O)Nc1c2sscc-2n(C)c1=O; MetaCyc Pyrrothines
11-cis-3-hydroxyretinol (cpd44359): formula C20H30O2, charge 0, mass 302.456; SMILES CC1=C(/C=C/C(C)=C/C=C\C(C)=C\CO)C(C)(C)CC(O)C1; InChIKey OBODKGDXEIUEIH-SKVGZCNQSA-N; synonyms 3-hydroxy-11-cis-retinol; MetaCyc 3-Hydroxy-11-cis-retinol
a xenorhabdin (cpd44360): MetaCyc CPD-18982
11-cis-3-hydroxyretinal (cpd44361): formula C20H28O2, charge 0, mass 300.44; SMILES CC1=C(/C=C/C(C)=C/C=C\C(C)=C\C=O)C(C)(C)CC(O)C1; InChIKey QPRQNCDEPWLQRO-SKVGZCNQSA-N; synonyms 3-hydroxy-11-cis-retinal; 3-hydroxy-11-cis-retinaldehyde; MetaCyc 3-Hydroxy-11-cis-retinal
a (1->6)-alpha-glucan containing a (1->3)-alpha-D-glucose branch (cpd44362): formula C30H50O26R2, charge 0; SMILES *OC[C@H]1O[C@H](OC[C@H]2O[C@H](OC[C@H]3O[C@H](OC[C@H]4O[C@H](O*)[C@H](O)[C@@H](O)[C@@H]4O)[C@H](O)[C@@H](O[C@H]4O[C@H](CO)[C@@H](O)[C@H](O)[C@H]4O)[C@@H]3O)[C@H](O)[C@@H](O)[C@@H]2O)[C@H](O)[C@@H](O)[C@@H]1O; MetaCyc Alpha-3-glucosyl-alpha-16-glucans; reaction: Sucrose + 1-6-alpha-D-glucan <=> D-Fructose + a (1->6)-alpha-glucan containing a (1->3)-alpha-D-glucose branch (rxn60417)
all-trans-3-hydroxyretinal (cpd44363): formula C20H28O2, charge 0, mass 300.44; SMILES CC1=C(/C=C/C(C)=C/C=C/C(C)=C/C=O)C(C)(C)CC(O)C1; InChIKey QPRQNCDEPWLQRO-DAWLFQHYSA-N; synonyms 3-hydroxy-all-trans-retinal; MetaCyc All-trans-3-hydroxyretinal
D-sorbofuranose (cpd44364): formula C6H12O6, charge 0, mass 180.157; SMILES OC[C@H]1OC(O)(CO)[C@H](O)[C@H]1O; InChIKey RFSUNEUAIZKAJO-IANNHFEVSA-N; MetaCyc D-sorbofuranose
D-gulofuranose (cpd44365): formula C6H12O6, charge 0, mass 180.157; SMILES OC[C@@H](O)[C@@H]1OC(O)[C@H](O)[C@@H]1O; InChIKey AVVWPBAENSWJCB-YIDFTEPTSA-N; MetaCyc D-gulofuranose
a carboxamidine (cpd44366): formula CHN2R4, charge 1; SMILES */[NH+]=C(/*)N(*)*; MetaCyc Carboxamidine
D-tagatose 1-phosphate (cpd44367): MetaCyc D-tagatose-1-phosphate
an aminoglycoside antibiotic (cpd44369): MetaCyc Aminoglycoside-Antibiotics
sorbose 1-phosphate (cpd44370): formula C6H11O9P, charge -2; SMILES O=C(C(O)CO)C(O)C(O)COP(=O)([O-])[O-]; InChIKey UZYFNQCWJLIAKE-UHFFFAOYSA-L; MetaCyc Sorbose-phosphates
a synthetic antibiotic (cpd44371): MetaCyc a-synthetic-antibiotic
a tetracycline (cpd44372): MetaCyc Tetracyclines
a peptidyl nucleoside (cpd44374): MetaCyc Peptidyl-nucleosides
an antimycin (cpd44375): formula C18H18N2O9R2, charge 0; SMILES *C(=O)OC1[C@H](C)OC(=O)[C@@H](NC(=O)c2cccc(NC=O)c2O)[C@@H](C)OC(=O)[C@@H]1*; MetaCyc Antimycins; reaction: ACYL-COA + a C8-hydroxy antimycin <=> CoA + an antimycin (rxn60481)
a manumycin (cpd44376): MetaCyc Manumycins
an angucyclin (cpd44377): synonyms an angucycline; MetaCyc Angucyclins
a dithiopyrrolone (cpd44378): formula C6H2N2O2R2S2, charge 0; SMILES *C(=O)Nc1c2sscc-2n(*)c1=O; synonyms a pyrrolinonodithiole; MetaCyc Dithiopyrrolones
a dapdiamide (cpd44379): MetaCyc Dapdiamides
a tetrahydroisoquinoline antibiotic (cpd44380): MetaCyc Tetrahydroisoquinolines
a mitomycin (cpd44381): MetaCyc CPD-21965
an aurachin (cpd44382): MetaCyc Aurachins
a melleolide (cpd44383): MetaCyc Melleolides
a tirandamycin (cpd44384): MetaCyc Tirandamycins